Organism: Streptococcus thermophilus (strain CNRZ 1066)

Sub-pathway: L-isoleucine from 2-oxobutanoate
Step 2 of 4: Ketol-acid reductoisomerase (NADP(+)), gene ilvC (str1871), UniProt Q5LXV0, EC 1.1.1.86
  (2R)-2,3-dihydroxy-3-methylbutanoate + NADP(+) = (2S)-2-acetolactate + NADPH + H(+) [RHEA:22068]
  (2R,3R)-2,3-dihydroxy-3-methylpentanoate + NADP(+) = (S)-2-ethyl-2-hydroxy-3-oxobutanoate + NADPH + H(+) [RHEA:13493]
  Cofactors: Mg(2+)
  Function: Involved in the biosynthesis of branched-chain amino acids (BCAA). Catalyzes an alkyl-migration followed by a ketol-acid reduction of (S)-2-acetolactate (S2AL) to yield (R)-2,3-dihydroxy-isovalerate. In the isomerase reaction, S2AL is rearranged via a Mg-dependent methyl migration to produce 3-hydroxy-3-methyl-2-ketobutyrate (HMKB). In the reductase reaction, this 2-ketoacid undergoes a metal-dependent reduction by NADPH to yield (R)-2,3-dihydroxy-isovalerate.
  Evidence for the pathway: by sequence model
Step 3 of 4: Dihydroxy-acid dehydratase, gene ilvD (str1604), UniProt Q5LYH1, EC 4.2.1.9
  (2R)-2,3-dihydroxy-3-methylbutanoate => 3-methyl-2-oxobutanoate + H2O [RHEA:24809]
  (2R,3R)-2,3-dihydroxy-3-methylpentanoate => (S)-3-methyl-2-oxopentanoate + H2O [RHEA:27694]
  Cofactors: [2Fe-2S] cluster, Mg(2+)
  Evidence for the pathway: by sequence model

Pathway: L-isoleucine biosynthesis (amino-acid biosynthesis) in Streptococcus thermophilus (strain CNRZ 1066).
